Ortholog: tyrosine-protein phosphatase non-receptor type 12/18/22
KEGG ortholog K18024
Symbol: PTPN12_18_22
EC: 3.1.3.48

[Diseases]
* Colorectal cancer (H00020)
* Systemic lupus erythematosus (H00080)
* Type 1 diabetes mellitus (H00408)
* Rheumatoid arthritis (H00630)

[Functional classification]
* KEGG Orthology (KO) > Brite Hierarchies > Protein families: metabolism > Protein phosphatases and associated proteins
* Enzymes > 3. Hydrolases > 3.1  Acting on ester bonds > 3.1.3  Phosphoric-monoester hydrolases > 3.1.3.48  protein-tyrosine-phosphatase
* Protein phosphatases and associated proteins > Protein tyrosine phosphatases (PTPs) > Class I PTPs (Classical) > Non-receptor PTPs

[Genes in model organisms]
* Homo sapiens (human): PTPN22, PTPN18, PTPN12
* Mus musculus (house mouse): Ptpn12, Ptpn18, Ptpn22
* Caenorhabditis elegans (nematode): ptpn-22
* Rattus norvegicus (rat): Ptpn12, Ptpn22, Ptpn18
* Danio rerio (zebrafish): ptpn12, ptpn18, ptpn22

[Cross-references]
* GO: 0004725

[References]
* Sahu SN et al. Interaction of Pyk2 and PTP-PEST with leupaxin in prostate cancer cells. Am J Physiol Cell Physiol 292:C2288-96 (2007) doi:10.1152/ajpcell.00503.2006
* Wu J et al. Identification of substrates of human protein-tyrosine phosphatase PTPN22. J Biol Chem 281:11002-10 (2006) doi:10.1074/jbc.M600498200
